MNXR118127: reaction in the MetaNetX namespace

Reaction: uvaol (MNXM113817) + an oxidized flavin (MNXM729100) + H2O (WATER) = alpha-amyrin (MNXM4443) + a reduced flavin (MNXM728238) + O2 (MNXM735438)
Not balanced or not checked.

The same reaction in each source database:
- MetaCyc RXN-13500: alpha-amyrin + a reduced [NADPH-hemoprotein reductase] + dioxygen => uvaol + an oxidized [NADPH-hemoprotein reductase] + H2O
